Methylmalonyl-CoA mutase, mitochondrial (Methylmalonyl CoA mutase, Mut, UniProt D3ZKG1)

Organism: not recorded
Copies in the complex: 2

Reactions catalysed
R-Methylmalonyl-CoA => Succinyl-CoA
R-Methylmalonyl-CoA <=> Succinyl-CoA